Reaction: 4 oxidized [2Fe-2S]-[ferredoxin] + all-trans-zeaxanthin + 2 H2O = 4 reduced [2Fe-2S]-[ferredoxin] + all-trans-beta-carotene + 2 O2
Not balanced or not checked.
Compounds:
- oxidized [2Fe-2S]-[ferredoxin] (MNXM1089881; rheaG:10000)
- all-trans-zeaxanthin (MNXM1364630; chebi:27547), C40H56O2, charge 0, SMILES CC1=C(/C=C/C(C)=C/C=C/C(C)=C/C=C/C=C(C)/C=C/C=C(C)/C=C/C2=C(C)C[C@@H](O)CC2(C)C)C(C)(C)C[C@H](O)C1
- H2O (WATER; mnx:WATER), H2O, charge 0, SMILES [H]O[H]
- reduced [2Fe-2S]-[ferredoxin] (MNXM1089882; rheaG:10001)
- all-trans-beta-carotene (MNXM1108250; chebi:17579), C40H56, charge 0, SMILES CC1=C(/C=C/C(C)=C/C=C/C(C)=C/C=C/C=C(C)/C=C/C=C(C)/C=C/C2=C(C)CCCC2(C)C)C(C)(C)CCC1
- O2 (MNXM735438; chebi:15379), O2, charge 0, SMILES O=O

The same reaction in each source database:
- Rhea: all-trans-beta-carotene + 4 reduced [2Fe-2S]-[ferredoxin] + 2 O2 + 4 H(+) = all-trans-zeaxanthin + 4 oxidized [2Fe-2S]-[ferredoxin] + 2 H2O

Names: beta-carotene 3-hydroxylase
EC numbers: 1.14.15.24 (beta-carotene 3-hydroxylase)
Source identifiers: Rhea 30331
MetaNetX MNXR166650
